PUR regulon
Shewanella amazonensis SB2B, RegPrecise 3

Biological process: Purine metabolism
Regulator family: [Other]
Regulog: PUR - Shewanellaceae
Regulator type: Transcription factor
Size: 7 genes in 3 operons
Method: comparative genomics reconstruction; positions are relative to the first gene's start codon

Regulated operons:
- gcvT-gcvH-gcvP. Site: TATAATTTCGCCGCATTTTA at -73 (score 5.6). Genes: gcvT (Sama_2721): Aminomethyltransferase (glycine cleavage system T protein) (EC 2.1.2.10); gcvH (Sama_2720): Glycine cleavage system H protein; gcvP (Sama_2719): Glycine dehydrogenase [decarboxylating] (glycine cleavage system P protein) (EC 1.4.4.2).
- guaB-guaA. Site: TATAATGCCGCCGCAATATT at -57 (score 5.1). Genes: guaB (Sama_2359): Inosine-5'-monophosphate dehydrogenase (EC 1.1.1.205); guaA (Sama_2358): GMP synthase [glutamine-hydrolyzing] (EC 6.3.5.2).
- purM-purN. Site: TAGAATACGGCCCCAATAAA at -53 (score 5). Genes: purM (Sama_2097): Phosphoribosylformylglycinamidine cyclo-ligase (EC 6.3.3.1); purN (Sama_2098): Phosphoribosylglycinamide formyltransferase (EC 2.1.2.2).
